Carticaine
Mus musculus, Comparative Toxicogenomics Database, MeSH D002355

Carticaine results in increased secretion of protein:
- Calca (PMID 18172555)

Interactions in context:
- Carticaine inhibits the reaction [Lipopolysaccharides results in increased expression of BAX protein] (PMID 32687258)
- Carticaine inhibits the reaction [Lipopolysaccharides results in decreased expression of BCL2 protein] (PMID 32687258)
- Carticaine inhibits the reaction [Lipopolysaccharides results in increased expression of CASP1 protein] (PMID 32687258)
- Carticaine inhibits the reaction [Lipopolysaccharides results in increased expression of IL1B protein] (PMID 32687258)
- Carticaine inhibits the reaction [Lipopolysaccharides results in increased expression of IL6 protein] (PMID 32687258)
- Carticaine inhibits the reaction [Lipopolysaccharides results in increased activity of MPO protein] (PMID 32687258)
- Carticaine inhibits the reaction [Lipopolysaccharides results in increased expression of MYD88 protein] (PMID 32687258)
- Carticaine inhibits the reaction [Lipopolysaccharides results in increased phosphorylation of NFKBIA protein] (PMID 32687258)
- Carticaine inhibits the reaction [Lipopolysaccharides results in increased expression of NLRP3 protein] (PMID 32687258)
- Carticaine inhibits the reaction [Lipopolysaccharides results in increased phosphorylation of RELA protein] (PMID 32687258)
- Carticaine inhibits the reaction [Lipopolysaccharides results in increased expression of TLR4 protein] (PMID 32687258)
- Carticaine inhibits the reaction [Lipopolysaccharides results in increased expression of TNF protein] (PMID 32687258)

Effects on cell and tissue processes:
- Carticaine inhibits the reaction [Lipopolysaccharides results in decreased glutathione peroxidase activity], in Kidney (PMID 32687258)
- [Dextran Sulfate affects heterocycle metabolic process] which results in increased abundance of Carticaine, in Testis (PMID 35093514)
- Carticaine inhibits the reaction [[Lipopolysaccharides affects lipid catabolic process] which results in increased abundance of Malondialdehyde], in Kidney (PMID 32687258)
- Carticaine inhibits the reaction [Lipopolysaccharides results in decreased superoxide dismutase activity], in Kidney (PMID 32687258)
